RABEP1: pathway-derived functional interactions
Reactome functional interaction network. Organism: Homo sapiens.

RABEP1 is acted on by [expression control] NR3C1.
RABEP1 is functionally linked, without direction, to [same complex, shared input] TBC1D3.
RABEP1 is functionally linked, without direction, to [same complex] GGA1, GGA2, GGA3, RAB5A, RAB5B, RAB5C, RABGEF1.